ModelSEED biochemistry: compounds

[Cys]-S-bimane (cpd33108): formula C13H17N3O4S, charge 0, mass 311.355; SMILES Cc1c(C)n2c(CSC[C@H]([NH3+])C(=O)[O-])c(C)c(=O)n2c1=O; InChIKey NMURTHXSOSFFBJ-VIFPVBQESA-N; MetaCyc CPD-21176; reaction: H2O + S-bimane-L-cysteinylglycine <=> Glycine + [Cys]-S-bimane (rxn41606)
8-hydroxyoctanoate (cpd33109): formula C8H15O3, charge -1, mass 159.205; SMILES O=C([O-])CCCCCCCO; InChIKey KDMSVYIHKLZKET-UHFFFAOYSA-M; MetaCyc CPD-21102
(+)-sesaminol 2-O-beta-D-gentiotrioside (cpd33110): formula C38H48O22, charge 0, mass 856.784; SMILES OC[C@H]1O[C@@H](OC[C@H]2O[C@@H](OC[C@H]3O[C@@H](Oc4cc5c(cc4[C@H]4OC[C@H]6[C@@H]4CO[C@@H]6c4ccc6c(c4)OCO6)OCO5)[C@H](O)[C@@H](O)[C@@H]3O)[C@H](O)[C@@H](O)[C@@H]2O)[C@H](O)[C@@H](O)[C@@H]1O; InChIKey WMXFTQYMJYZSGZ-GWBHEEHPSA-N; MetaCyc CPD-14841; reaction: UDP-glucose + (+)-sesaminol 2-O-beta-D-gentiobioside <=> UDP + H+ + (+)-sesaminol 2-O-beta-D-gentiotrioside (rxn41579)
phosphatidylglycerolphosphate (1,2-di-cis-vaccenoyl) (cpd33111): formula C42H77O13P2, charge -3, mass 852.01; SMILES CCCCCC/C=C\CCCCCCCCCC(=O)OC[C@H](COP(=O)([O-])OC[C@@H](O)COP(=O)([O-])[O-])OC(=O)CCCCCCCCC/C=C\CCCCCC; InChIKey JUWFWNRVCXDDFB-HKFASTTNSA-K; synonyms phosphatidylglycerolphosphate (1,2-bis-cis-vaccenoyl); MetaCyc CPD-18400
Ins-1-P-6-Man-beta1-2-Ins-1-P-Cer(t18:0/24:0) (cpd33115): formula C60H115NO25P2, charge -2, mass 1312.508; SMILES CCCCCCCCCCCCCCCCCCCCCCCC(=O)N[C@@H](COP(=O)([O-])O[C@@H]1[C@H](O)[C@H](O)[C@@H](O)[C@H](O)[C@H]1O[C@@H]1O[C@H](COP(=O)([O-])O[C@@H]2[C@H](O)[C@H](O)[C@@H](O)[C@H](O)[C@H]2O)[C@@H](O)[C@H](O)[C@@H]1O)[C@H](O)[C@H](O)CCCCCCCCCCCCCC; InChIKey UGJKYEVDBCDQBN-HLBLIWGQSA-L; synonyms M(IP)2C-2 (C24); M(IP)2C-B (C24); inositol phosphomannosylinositol phosphoceramide B (18:0/24:0); inositol phosphomannosylinositol phosphoceramide B (C24); MetaCyc CPD-16366
(2R,4S,5R)-2,4,5-trihydroxyhexanal (cpd33117): formula C6H12O4, charge 0, mass 148.158; SMILES C[C@@H](O)[C@@H](O)C[C@@H](O)C=O; InChIKey GNTQICZXQYZQNE-PBXRRBTRSA-N; synonyms aldehydo-D-paratose; D-ribo-2,4,5-trihydroxyhexanal; MetaCyc CPD-16414; reaction: (2R,4S,5R)-2,4,5-trihydroxyhexanal <=> 3,6-dideoxy-D-ribo-hexose (rxn41045)
(22R)-2beta,3beta,14,20,25-pentahydroxy-6-oxo-5beta-cholest-7-en-22-yl phosphate (cpd33119): formula C27H43O10P, charge -2, mass 558.604; SMILES CC(C)(O)CC[C@@H](OP(=O)([O-])[O-])C(C)(O)[C@H]1CC[C@@]2(O)C3=CC(=O)[C@@H]4C[C@@H](O)[C@@H](O)C[C@]4(C)[C@H]3CC[C@]12C; InChIKey VQMWDPXOYFYYKP-YPVLXUMRSA-L; synonyms 20-hydroxyecdysone 22-phosphate; MetaCyc CPD-15595; ChEBI 147382; reaction: H2O + (22R)-2beta,3beta,14,20,25-pentahydroxy-6-oxo-5beta-cholest-7-en-22-yl phosphate => Phosphate + 20-Hydroxyecdysone (rxn55491)
oxidized krill luciferin (cpd33121): formula C33H38N4O9, charge -2, mass 634.685; SMILES C=CC1=C(C)C(=O)NC1(O)Cc1[nH]c(CC2=C(C)C3C(=O)C(=O)/C(=C4\N[C@H](C(=O)[O-])[C@@H](C)[C@@H]4CCC(=O)[O-])C3N2)c(CC)c1CO; InChIKey VMGFYXBYQDFQNZ-KOKIPHPPSA-L; MetaCyc CPD-20204; reaction: O2 + reduced krill luciferin <=> H2O + hn + oxidized krill luciferin (rxn47921)
2-methyl-1-butanol acetate (cpd33123): formula C7H14O2, charge 0, mass 130.186; SMILES CCC(C)COC(C)=O; InChIKey XHIUFYZDQBSEMF-UHFFFAOYSA-N; synonyms 2-methyl-1-butyl acetate; 2-methylbutanol acetate; acetic acid 2-methylbutyl ester; MetaCyc CPD-19624; ChEBI 50585; reaction: Acetyl-CoA + 2-methyl-n-butanol <=> CoA + 2-methyl-1-butanol acetate (rxn55867)
(8E,10Z,12Z)-octadeca-8,10,12-trienoate (cpd33124): formula C18H29O2, charge -1, mass 277.426; SMILES CCCCC\C=C/C=C\C=C\CCCCCCC(=O)[O-]; InChIKey DQGMPXYVZZCNDQ-ZUHOWUEJSA-M; synonyms (8E,10Z,12Z)-octadeca-8,10,12-trienoic acid; trans,cis,cis-octadeca-8,10,12-trienoate; MetaCyc CPD-17615
(R)-2-(hydroxymethyl)-1,2,3,4-butanetetrol (cpd33125): formula C5H12O5, charge 0, mass 152.147; SMILES OC[C@@H](O)C(O)(CO)CO; InChIKey SDXWEZQDLHNYFR-SCSAIBSYSA-N; synonyms (R)-2-(hydroxymethyl)erythritol; L-apiitol; MetaCyc CPD-20948
(10E)-heptadec-10-enoate (cpd33129): formula C17H31O2, charge -1, mass 267.431; SMILES CCCCCC/C=C/CCCCCCCCC(=O)[O-]; InChIKey GDTXICBNEOEPAZ-BQYQJAHWSA-M; synonyms 10-trans-heptadecenoate; 10-trans-heptadecenoic acid; 10E-heptadecenoate; MetaCyc CPD-15679
8-hydroxycalonectrin (cpd33131): formula C19H26O7, charge 0, mass 366.41; SMILES CC(=O)OC[C@]12CC(O)C(C)=CC1OC1[C@H](OC(C)=O)C[C@@]2(C)C12CO2; InChIKey OMBCNOXJYCTBAT-ORLMPQSVSA-N; MetaCyc CPD-18502
ozone (cpd33132): formula O3, charge 0, mass 47.998; SMILES O=[O+][O-]; InChIKey CBENFWSGALASAD-UHFFFAOYSA-N; MetaCyc CPD-19034
ambathizon (cpd33134): formula C10H12N4OS, charge 0, mass 236.291; SMILES CC(=O)Nc1ccc(/C=N/NC(N)=S)cc1; InChIKey SRVJKTDHMYAMHA-WUXMJOGZSA-N; synonyms amithiozone; benthiozone; benzothiozane; benzothiozon; thioacetazone; MetaCyc CPD-19994
apigenin-7-O-gentiobioside (cpd33136): formula C27H29O15, charge -1, mass 594.525; SMILES O=c1cc(-c2ccc(O)cc2)oc2cc(O[C@@H]3O[C@H](CO[C@@H]4O[C@H](CO)[C@@H](O)[C@H](O)[C@H]4O)[C@@H](O)[C@H](O)[C@H]3O)cc([O-])c12; InChIKey XDMJJZUUHWWITI-IPOZFMEPSA-M; MetaCyc CPD-14824; reaction: UDP-glucose + Cosmetin <=> UDP + H+ + apigenin-7-O-gentiobioside (rxn44786)
cis-trans-iridodial (cpd33137): formula C10H16O2, charge 0, mass 168.235; SMILES CC(C=O)[C@H]1CC[C@H](C)[C@H]1C=O; InChIKey HMCYXRFNNOPPPR-NKSXPTFNSA-N; MetaCyc CPD-21279; reaction: cis-trans-iridodial => (+)-cis,trans-nepetalactol (rxn41443)
(2R,4R,6R)-2,4,6-trimethylhexacosanoate (cpd33138): formula C29H57O2, charge -1, mass 437.768; SMILES CCCCCCCCCCCCCCCCCCCC[C@@H](C)C[C@@H](C)C[C@@H](C)C(=O)[O-]; InChIKey SZBIWBPFMWQSAU-JCYYIGJDSA-M; synonyms (2R,4R,6R)-2,4,6-trimethylhexacosanoic acid; C29 mycocerosate; C29 mycocerosic acid; MetaCyc CPD-19332
olivoretin B (cpd33139): formula C29H43N3O2, charge 0, mass 465.678; SMILES C=C[C@@]1(C)CC[C@@](C)(C(C)C)c2cc3c4c(c[nH]c4c21)C[C@@H](COC)NC(=O)[C@H](C(C)C)N3C; InChIKey HQINLFPKZPQGGD-HRLBTMOQSA-N; MetaCyc CPD-18341
thiomarinol F (cpd33141): formula C30H42N2O9S2, charge 0, mass 638.79; SMILES CC(=O)[C@H](C)/C=C/C[C@H]1CO[C@@H]([C@H](O)/C(C)=C/C(=O)OCCCCCCCC(=O)Nc2c3sscc-3[nH]c2=O)[C@H](O)[C@@H]1O; InChIKey FALNLLBJTDMUIP-KJTKGZELSA-N; MetaCyc CPD-17955
wogonin 7-O-beta-D-glucoside (cpd33142): formula C22H22O10, charge 0, mass 446.41; SMILES COc1c(O[C@@H]2O[C@H](CO)[C@@H](O)[C@H](O)[C@H]2O)cc(O)c2c(=O)cc(-c3ccccc3)oc12; InChIKey YLOZPZMPWNUOJV-DRASZATQSA-N; synonyms wogonin 7-O-glucoside; MetaCyc CPD-15175; reaction: UDP-glucose + Wogonin <=> UDP + H+ + wogonin 7-O-beta-D-glucoside (rxn45409)
MTK-7 (cpd33144): formula C46H64O2S, charge 0, mass 681.07; SMILES CSC1=C(C/C=C(\C)CC/C=C(\C)CC/C=C(\C)CC/C=C(\C)CC/C=C(\C)CC/C=C(\C)CCC=C(C)C)C(=O)c2ccccc2C1=O; InChIKey CCEUXAUPUPCAQR-LJWNYQGCSA-N; synonyms MTK7; methionaquinone-7; MetaCyc CPD-15876
3-oxononanoyl-N-acetylcysteamine (cpd33145): formula C14H25NO3S, charge 0, mass 287.416; SMILES CC(=O)NCCSC(=O)CC(=O)CCCCC(C)C; InChIKey BULICZBEWYVKKA-UHFFFAOYSA-N; MetaCyc CPD-19919
nikkomycin Z (cpd33149): formula C20H24N5O10, charge -1, mass 495.445; SMILES C[C@@H]([C@H]([NH3+])C(=O)N[C@H](C(=O)[O-])[C@H]1O[C@@H](n2ccc(=O)[nH]c2=O)[C@H](O)[C@@H]1O)[C@H](O)c1ccc([O-])cn1; InChIKey WWJFFVUVFNBJTN-VHDFTHOZSA-M; MetaCyc CPD-18548
polymyxin B2 (cpd33150): formula C55H101N16O13, charge 5, mass 1194.502; SMILES CC(C)CCCCC(=O)N[C@@H](CC[NH3+])C(=O)N[C@H](C(=O)N[C@@H](CC[NH3+])C(=O)N[C@H]1CCNC(=O)[C@H]([C@@H](C)O)NC(=O)[C@H](CC[NH3+])NC(=O)[C@H](CC[NH3+])NC(=O)[C@H](CC(C)C)NC(=O)[C@@H](Cc2ccccc2)NC(=O)[C@H](CC[NH3+])NC1=O)[C@@H](C)O; InChIKey SGPYLFWAQBAXCZ-RUDZPDEXSA-S; MetaCyc CPD-16462
L-seryl-L-phenylalanine (cpd33151): formula C12H16N2O4, charge 0, mass 252.269; SMILES [NH3+][C@@H](CO)C(=O)N[C@@H](Cc1ccccc1)C(=O)[O-]; InChIKey PPQRSMGDOHLTBE-UWVGGRQHSA-N; MetaCyc CPD-20388
(2S,4S,6S,8S,10R,12R,14R,16R)-2,4,6,8,10,12,14,16-octamethyl-dotriacontanoyl-CoA (cpd33153): formula C61H110N7O17P3S, charge -4, mass 1338.558; SMILES CCCCCCCCCCCCCCCC[C@H](C)C[C@H](C)C[C@H](C)C[C@H](C)C[C@H](C)C[C@H](C)C[C@H](C)C[C@H](C)C(=O)SCCNC(=O)CCNC(=O)[C@H](O)C(C)(C)COP(=O)([O-])OP(=O)([O-])OC[C@H]1O[C@@H](n2cnc3c(N)ncnc32)[C@H](O)[C@@H]1OP(=O)([O-])[O-]; InChIKey AYNTWHUQINZIBX-LEZCFQLWSA-J; synonyms C40-phthioceranyl-CoA; MetaCyc CPD-18710
propyl acetate (cpd33154): formula C5H10O2, charge 0, mass 102.133; SMILES CCCOC(C)=O; InChIKey YKYONYBAUNKHLG-UHFFFAOYSA-N; synonyms 1-acetoxypropane; n-Propyl acetate; propyl ethanoate; MetaCyc CPD-18998; ChEBI 40116; reaction: Acetyl-CoA + Optal <=> CoA + propyl acetate (rxn45821)
3,6,9,12-tetraoxatetradecane-1,14-diol (cpd33155): formula C10H22O6, charge 0, mass 238.28; SMILES OCCOCCOCCOCCOCCO; InChIKey JLFNLZLINWHATN-UHFFFAOYSA-N; synonyms pentaethylene glycol; MetaCyc CPD-20410
2-methylbut-2-ene-1,4-dial (cpd33157): formula C5H6O2, charge 0, mass 98.101; SMILES C/C(C=O)=C\C=O; InChIKey USBJWIKCHJDWPF-GORDUTHDSA-N; synonyms 2-methylenesuccinaldehyde; MetaCyc CPD-21183
(S)-2-hydroxy-but-3-enyl-glucosinolate (cpd33159): formula C11H18NO10S2, charge -1, mass 388.384; SMILES C=C[C@@H](O)C/C(=N/OS(=O)(=O)[O-])S[C@@H]1O[C@H](CO)[C@@H](O)[C@H](O)[C@H]1O; InChIKey MYHSVHWQEVDFQT-KBHNZSCUSA-M; synonyms epi-progoitrin; MetaCyc CPD-19497; reaction: H2O + (S)-2-hydroxy-but-3-enyl-glucosinolate <=> D-Glucose + H+ + (E,3S)-2-(3-hydroxybutenyl)-thiohydroximate-O-sulfate (rxn46497)
sucrose 2-isovaleroyl-4-isobutanoate (cpd33160): formula C21H36O13, charge 0, mass 496.508; SMILES CCC(C)C(=O)O[C@H]1[C@@H](O[C@]2(CO)O[C@H](CO)[C@@H](O)[C@@H]2O)O[C@H](CO)[C@@H](OC(=O)C(C)C)[C@@H]1O; InChIKey NUVVTGGCOQANIQ-DHQBYCTCSA-N; synonyms 2-(2-methyl)butanoyl-4-isobutanoyl-sucrose; sucrose 2-isovaleroyl-4-isobutanoic acid; MetaCyc CPD-19615
3-(glutathion-S-yl)-(3-methyl)butanol (cpd33161): formula C15H26N3O7S, charge -1, mass 392.446; SMILES CC(C)(CCO)SC[C@H](NC(=O)CC[C@H]([NH3+])C(=O)[O-])C(=O)NCC(=O)[O-]; InChIKey IWZOUBIWPYHNIH-UWVGGRQHSA-M; synonyms 3-methylbutanol-glutathione; MetaCyc CPD-21344; reaction: H2O + 3-(glutathion-S-yl)-(3-methyl)butanol <=> L-Glutamate + 3-methylbutanol-cysteinylglycine (rxn44226)
2-heptanol (cpd33162): formula C7H16O, charge 0, mass 116.203; SMILES CCCCCC(C)O; InChIKey CETWDUZRCINIHU-UHFFFAOYSA-N; synonyms 2-heptyl alcohol; heptan-2-ol; MetaCyc CPD-18994
L-cysteinyl sulfurated eukaryotic molybdenum cofactor (cpd33167): formula C13H16MoN6O10PS3, charge -2, mass 639.397; SMILES Nc1nc2c(c(=O)[nH]1)N[C@H]1C3=C([S][Mo](=[O])(=[O])([S]C[C@H]([NH3+])C(=O)[O-])[S]3)[C@@H](COP(=O)([O-])[O-])O[C@H]1N2; InChIKey YXUIUEIXESWPFX-UPKSQWNVSA-I; synonyms molybdenum cofactor (nitrite reductase); MetaCyc CPD-15872
arginomycin (cpd33168): formula C18H29N8O5, charge 1, mass 437.478; SMILES CC(CCN(C)C(N)=[NH2+])[C@H]([NH3+])C(=O)N[C@H]1C=C[C@H](n2ccc(N)nc2=O)O[C@@H]1C(=O)[O-]; InChIKey QHXNKYPHTJBRJV-SEZOBRLKSA-O; MetaCyc CPD-17158; reaction: H2O + L-leucyl-arginomycin <=> L-Leucine + arginomycin (rxn42668)
L-leucyl-L-asparagine (cpd33170): formula C10H19N3O4, charge 0, mass 245.278; SMILES CC(C)C[C@H]([NH3+])C(=O)N[C@@H](CC(N)=O)C(=O)[O-]; InChIKey MLTRLIITQPXHBJ-BQBZGAKWSA-N; synonyms Leu-Asn; MetaCyc CPD-20381
12-epi-hapalindole C (cpd33172): formula C21H24N2, charge 0, mass 304.434; SMILES [C-]#[N+][C@@H]1[C@H](c2c[nH]c3ccccc23)[C@@H](C(=C)C)CC[C@@]1(C)C=C; InChIKey KGWATBYKCMCFLC-CGRMTHRGSA-N; MetaCyc CPD-20802; reaction: O2 + 2-Oxoglutarate + H+ + Cl- + 12-epi-hapalindole C => H2O + CO2 + Succinate + 12-epi-hapalindole E (rxn41131)
1S)-1,5-anhydro-1-benzyl-D-galactitol (cpd33174): formula C13H18O5, charge 0, mass 254.282; SMILES OC[C@H]1O[C@@H](Cc2ccccc2)[C@H](O)[C@@H](O)[C@H]1O; InChIKey YPNDAFWJRPZHMP-FPYNETTCSA-N; synonyms phenyl beta-D-galactoside; MetaCyc CPD-19515